MNXR162192: Phospholipase D (20:5(5Z,8Z,11Z,14Z,17Z)/20:4(5Z,8Z,11Z,14Z)) (phosphatidylethanolamine)

Reaction: 1-5,8,11,14,17-eicosapentaenoyl-2-5,8,11,14-eicosatetraenoyl-sn-glycerol-3-phosphate + ethanolamine = Phosphatidylethanolamine(20:5(5Z,8Z,11Z,14Z,17Z)/20:4(5Z,8Z,11Z,14Z)) + H2O
Not balanced or not checked.

The same reaction in each source database:
- BiGG PLDPE_EPA_ARA_c (Phospholipase D (20:5(5Z,8Z,11Z,14Z,17Z)/20:4(5Z,8Z,11Z,14Z)) (phosphatidylethanolamine)): Ethanolamine + H+ + 1-5,8,11,14,17-eicosapentaenoyl-2-5,8,11,14-eicosatetraenoyl-sn-glycerol-3-phosphate = H2O H2O + Phosphatidylethanolamine(20:5(5Z,8Z,11Z,14Z,17Z)/20:4(5Z,8Z,11Z,14Z))
